Relations of Homo sapiens B3GNT2 in Comparative Toxicogenomics Database, through Pathway Commons
Gene-to-gene relations here were derived automatically, often by joining two papers through a shared chemical. They need not mean that one gene acts on the other.

B3GNT2 controls production of keratan sulfate [PMID 12218059].
B3GNT2 has its expression controlled by INS [PMID 28628672]; NOG [PMID 27188386].
B3GNT2 is affected by 17beta-estradiol [PMID 22574217]; 17beta-hydroxy-5alpha-androstan-3-one [PMID 29581250]; 3-isobutyl-1-methyl-7H-xanthine [PMID 28628672]; CGP 52608 [PMID 28238834]; Glyphosate [PMID 35377194]; Lactic Acid [PMID 30851411]; N-methyl-4-phenylpyridinium [PMID 24810058]; Zinc deficiency [PMID 18593933]; afimoxifene [PMID 16849584]; arsenite(3-) [PMID 22959463]; benzo[a]pyrene [PMID 27901495]; bisphenol A [PMID 29275510]; bisphenol F [PMID 28628672]; bortezomib [PMID 20977926]; calcitriol [PMID 21592394]; cisplatin [PMID 27594783]; copper(II) sulfate [PMID 19549813]; cyclosporin A [PMID 25562108, 27989131]; dexamethasone [PMID 28628672]; dorsomorphin [PMID 27188386]; doxorubicin [PMID 29803840]; indometacin [PMID 28628672]; melphalan [PMID 22363485]; methylmercury chloride [PMID 23179753, 27188386]; ochratoxin A [PMID 22124623].
B3GNT2 is affected by paracetamol [PMID 21420995, 33387578]; sodium arsenite [PMID 28589171]; sunitinib [PMID 31533062]; testosterone [PMID 21592394]; trichostatin A [PMID 26272509, 27188386]; urethane [PMID 28818685]; valproic acid [PMID 23179753, 25979313].
B3GNT2 is in a complex with RORA.